2-hydroxyethyldisulfide (cpd26318) in ModelSEED biochemistry

formula C4H10O2S2, charge 0, mass 154.0; SMILES OCCSSCCO; InChIKey KYNFOMQIXZUKRK-UHFFFAOYSA-N

Synonyms: dithiodiglycol

MetaCyc CPD0-1885

Formed in:
- 2 Thioglycol => 2 GSH + 2-hydroxyethyldisulfide (rxn47153)
Consumed in:
- 2 GSH + 2-hydroxyethyldisulfide <=> Oxidized glutathione + 2 Thioglycol (rxn26362)